Organism: Homo sapiens
Source: UniProt tissue, tissue

Members (3):
B3GALT5, FGFR4, IGF2BP3

Category: Pancreatic cancer cell lines